Regulon: H16_B2241 regulon
Organism: Cupriavidus taiwanensis
Source: RegPrecise 3
Regulator type: Transcription factor
Size: 7 genes in 1 operons
Method: comparative genomics reconstruction; positions are relative to the first gene's start codon
Biological process: Alkanesulfonates utilization
Regulator family: GntR/Others
Regulator locus tag: RALTA_B2018
Regulog: H16_B2241 - Ralstonia

Regulated operons:
- H16_B2241-PA2298-PA2297-PA2296-PA2295-PA2294-PA2293. Site: ACTTGTCATAACACGC at -49 (score 5.4). Genes: H16_B2241 (RALTA_B2018): Putative alkanesulfonate metabolism utilization regulator, GntR family; PA2298 (RALTA_B2019): Putative reductase (alkanesulfonate metabolism); PA2297 (RALTA_B2020): Probable ferredoxin; PA2296 (RALTA_B2021): Alkanesulfonates ABC transporter, substrate-binding protein; PA2295 (RALTA_B2022): Alkanesulfonates ABC transporter, permease protein; PA2294 (RALTA_B2023): Alkanesulfonates ABC transporter, ATPase component; PA2293 (RALTA_B2024): FOG: HEAT repeat protein.
